Pathway: pyridoxal 5'-phosphate salvage
Organism: Bordetella bronchiseptica (strain ATCC BAA-588 / NCTC 13252 / RB50) (Alcaligenes bronchisepticus)

Class: Cofactor metabolism

Sub-pathway: pyridoxal 5'-phosphate from pyridoxal
Step 1 of 1: Pyridoxine/pyridoxal/pyridoxamine kinase, gene pdxK (BB2870), UniProt Q7WII1, EC 2.7.1.35
  pyridoxal + ATP = pyridoxal 5'-phosphate + ADP + H(+) [RHEA:10224]
  pyridoxine + ATP = pyridoxine 5'-phosphate + ADP + H(+) [RHEA:25108]
  pyridoxamine + ATP = pyridoxamine 5'-phosphate + ADP + H(+) [RHEA:25104]
  Cofactors: Mg(2+)
  Evidence for the pathway: by sequence model

Sub-pathway: pyridoxamine 5'-phosphate from pyridoxamine
Step 1 of 1: Pyridoxine/pyridoxal/pyridoxamine kinase, gene pdxK (BB2870), UniProt Q7WII1, EC 2.7.1.35
  pyridoxal + ATP = pyridoxal 5'-phosphate + ADP + H(+) [RHEA:10224]
  pyridoxine + ATP = pyridoxine 5'-phosphate + ADP + H(+) [RHEA:25108]
  pyridoxamine + ATP = pyridoxamine 5'-phosphate + ADP + H(+) [RHEA:25104]
  Cofactors: Mg(2+)
  Evidence for the pathway: by sequence model

Sub-pathway: pyridoxal 5'-phosphate from pyridoxamine 5'-phosphate
Step 1 of 1: Pyridoxine/pyridoxamine 5'-phosphate oxidase, gene pdxH (BB4042), UniProt Q7WG77, EC 1.4.3.5
  pyridoxamine 5'-phosphate + O2 + H2O = pyridoxal 5'-phosphate + H2O2 + NH4(+) [RHEA:15817]
  pyridoxine 5'-phosphate + O2 = pyridoxal 5'-phosphate + H2O2 [RHEA:15149]
  Cofactors: FMN
  Evidence for the pathway: by sequence model

Sub-pathway: pyridoxine 5'-phosphate from pyridoxine
Step 1 of 1: Pyridoxine/pyridoxal/pyridoxamine kinase, gene pdxK (BB2870), UniProt Q7WII1, EC 2.7.1.35
  pyridoxal + ATP = pyridoxal 5'-phosphate + ADP + H(+) [RHEA:10224]
  pyridoxine + ATP = pyridoxine 5'-phosphate + ADP + H(+) [RHEA:25108]
  pyridoxamine + ATP = pyridoxamine 5'-phosphate + ADP + H(+) [RHEA:25104]
  Cofactors: Mg(2+)
  Function: B6-vitamer kinase involved in the salvage pathway of pyridoxal 5'-phosphate (PLP). Catalyzes the phosphorylation of pyridoxine (PN), pyridoxal (PL), and pyridoxamine (PM), forming their respective 5'-phosphorylated esters, i.e. PNP, PLP and PMP.
  Evidence for the pathway: by sequence model

Sub-pathway: pyridoxal 5'-phosphate from pyridoxine 5'-phosphate
Step 1 of 1: Pyridoxine/pyridoxamine 5'-phosphate oxidase, gene pdxH (BB4042), UniProt Q7WG77, EC 1.4.3.5
  pyridoxamine 5'-phosphate + O2 + H2O = pyridoxal 5'-phosphate + H2O2 + NH4(+) [RHEA:15817]
  pyridoxine 5'-phosphate + O2 = pyridoxal 5'-phosphate + H2O2 [RHEA:15149]
  Cofactors: FMN
  Evidence for the pathway: by sequence model
